Malondialdehyde (part 5 of 8)
Mus musculus, Comparative Toxicogenomics Database, MeSH D008315

- [Zinc deficiency results in increased lipid catabolic process] which results in increased abundance of Malondialdehyde, in Liver (PMID 31505237)
- ZM 241385 inhibits the reaction [[Rotenone affects lipid catabolic process] which results in increased abundance of Malondialdehyde], in Brain (PMID 31820278)
- [[ferrostatin-1 analog affects response to paracetamol] which results in decreased lipid metabolic process] which results in decreased abundance of Malondialdehyde, in Hepatocytes, Cell Line, Tumor (PMID 34401974)
- [1,1-diphenyl-2-picrylhydrazyl results in increased lipid oxidation] which results in increased abundance of Malondialdehyde, in Liver (PMID 20020846)
- [1,3-dichloro-2-propanol results in increased lipid oxidation] which results in increased abundance of Malondialdehyde, in Liver (PMID 35870111)
- [1-(4-(6-bromobenzo(1,3)dioxol-5-yl)-3a,4,5,9b-tetrahydro-3H-cyclopenta(c)quinolin-8-yl)ethanone co-treated with Phosphorus, Dietary] inhibits the reaction [[Cisplatin results in increased lipid oxidation] which results in increased abundance of Malondialdehyde], in Kidney (PMID 38795875)
- [1-Methyl-4-phenyl-1,2,3,6-tetrahydropyridine results in increased lipid oxidation] which results in increased abundance of Malondialdehyde, in Corpus Striatum (PMID 23943375)
- [1-Methyl-4-phenyl-1,2,3,6-tetrahydropyridine results in increased lipid oxidation] which results in increased abundance of Malondialdehyde, in Brain (PMID 36435477)
- [1-Methyl-4-phenylpyridinium results in increased lipid oxidation] which results in increased abundance of Malondialdehyde, in Dopaminergic Neurons, Cell Line (PMID 36435477)
- [1-Methyl-4-phenylpyridinium results in increased lipid oxidation] which results in increased abundance of Malondialdehyde, in Neurons, Cell Line, Transformed (PMID 37822284)
- [1-nitropyrene affects lipid oxidation] which results in increased abundance of Malondialdehyde, in Placenta (PMID 37993079)
- 2,3,5,4'-tetrahydroxystilbene 2-O-glucopyranoside inhibits the reaction [[Doxorubicin results in increased lipid oxidation] which results in increased abundance of Malondialdehyde], in Urine (PMID 29064158)
- 2,3,5,4'-tetrahydroxystilbene 2-O-glucopyranoside inhibits the reaction [[Doxorubicin results in increased lipid oxidation] which results in increased abundance of Malondialdehyde], in Plasma (PMID 29064158)
- 2,3,5,4'-tetrahydroxystilbene 2-O-glucopyranoside inhibits the reaction [[Doxorubicin results in increased lipid oxidation] which results in increased abundance of Malondialdehyde], in Kidney (PMID 29064158)
- 2,3,5-trichloro-6-phenyl-(1,4)benzoquinone promotes the reaction [[malondialdehyde-low density lipoprotein, human results in increased lipid oxidation] which results in increased abundance of Malondialdehyde], in RAW 264.7 Cells (PMID 32434321)
- 2-(4-(2-carboxyethyl)phenethylamino)-5'-N-ethylcarboxamidoadenosine inhibits the reaction [[[Phosphorus, Dietary co-treated with Cisplatin] affects lipid oxidation] which results in increased abundance of Malondialdehyde], in Kidney (PMID 39332792)
- [2,4-Dichlorophenoxyacetic Acid results in increased lipid oxidation] which results in increased abundance of Malondialdehyde, in Sertoli Cells, Cell Line (PMID 36214342)
- 2-(4-morpholinyl)-8-phenyl-4H-1-benzopyran-4-one affects the reaction [ADORA2B protein affects the reaction [[Palmitic Acid results in increased lipid oxidation] which results in increased abundance of Malondialdehyde]], in Chondrocytes, Cell Line, Tumor (PMID 38174997)
- 2-(4-morpholinyl)-8-phenyl-4H-1-benzopyran-4-one promotes the reaction [[Palmitic Acid results in increased lipid oxidation] which results in increased abundance of Malondialdehyde], in Chondrocytes, Cell Line, Tumor (PMID 38174997)
- 2,5-dimethyl-4-benzoquinone inhibits the reaction [[Thioacetamide results in increased lipid oxidation] which results in increased abundance of Malondialdehyde], in Liver (PMID 31935363)
- 2-acetoxy-5-(2-4-(trifluoromethyl)phenethylamino)benzoic acid inhibits the reaction [[[Choline deficiency co-treated with Ethionine] results in increased lipid oxidation] which results in increased abundance of Malondialdehyde], in Pancreas (PMID 22575522)
- 2-acetoxy-5-(2-4-(trifluoromethyl)phenethylamino)benzoic acid inhibits the reaction [[[Choline deficiency co-treated with Ethionine] results in increased lipid oxidation] which results in increased abundance of Malondialdehyde], in Plasma (PMID 22575522)
- 2-chloro-5-nitrobenzanilide inhibits the reaction [geraniol inhibits the reaction [[[lipopolysaccharide, E coli O55-B5 co-treated with Galactosamine] results in increased lipid oxidation] which results in increased abundance of Malondialdehyde]], in Liver (PMID 30550845)
- 2-tert-butyl-4-quinone inhibits the reaction [[Thioacetamide results in increased lipid oxidation] which results in increased abundance of Malondialdehyde], in Liver (PMID 31935363)
- 3-(2,4-dichloro-5-methoxyphenyl)-2-sulfanyl-4(3H)-quinazolinone inhibits the reaction [[[Caffeine results in decreased response to UV] which results in decreased lipid oxidation] which results in decreased abundance of Malondialdehyde], in Skin (PMID 30555576)
- 3-Hydroxybutyric Acid affects the reaction [ZFP36 protein affects the reaction [[1-Methyl-4-phenylpyridinium results in increased lipid oxidation] which results in increased abundance of Malondialdehyde]], in Dopaminergic Neurons, Cell Line (PMID 36435477)
- 3-Hydroxybutyric Acid inhibits the reaction [[1-Methyl-4-phenyl-1,2,3,6-tetrahydropyridine results in increased lipid oxidation] which results in increased abundance of Malondialdehyde], in Brain, Neurons (PMID 36435477)
- 3-Hydroxybutyric Acid inhibits the reaction [[1-Methyl-4-phenylpyridinium results in increased lipid oxidation] which results in increased abundance of Malondialdehyde], in Dopaminergic Neurons, Cell Line (PMID 36435477)
- 3-methyladenine inhibits the reaction [[[Caffeine results in decreased response to UV] which results in decreased lipid oxidation] which results in decreased abundance of Malondialdehyde], in Skin (PMID 30555576)
- [4-nitrophenol results in increased lipid oxidation] which results in increased abundance of Malondialdehyde, in Testis (PMID 23997041)
- 4-phenylbutyric acid inhibits the reaction [[Ficusin results in increased lipid oxidation] which results in increased abundance of Malondialdehyde], in Liver (PMID 39299507)
- 6,7-dihydroxyflavone inhibits the reaction [[Hydrogen Peroxide affects lipid oxidation] which results in increased abundance of Malondialdehyde], in RAW 264.7 Cells (PMID 38053484)
- 6,7-dihydroxyflavone inhibits the reaction [[Lipopolysaccharides affects lipid oxidation] which results in increased abundance of Malondialdehyde], in RAW 264.7 Cells (PMID 38053484)
- 6,7-dihydroxyflavone inhibits the reaction [[tert-Butylhydroperoxide affects lipid oxidation] which results in increased abundance of Malondialdehyde], in RAW 264.7 Cells (PMID 38053484)
- 6-chloro-2,3,4,9-tetrahydro-1H-carbazole-1-carboxamide inhibits the reaction [corynoline inhibits the reaction [[Zearalenone results in increased lipid oxidation] which results in increased abundance of Malondialdehyde]], in Serum (PMID 36161741)
- 6-chloro-2,3,4,9-tetrahydro-1H-carbazole-1-carboxamide inhibits the reaction [[[Taurine results in decreased response to hydrostatic pressure] which results in decreased lipid oxidation] which results in decreased abundance of Malondialdehyde], in Heart (PMID 32017914)
- [7,8-Dihydro-7,8-dihydroxybenzo(a)pyrene 9,10-oxide results in increased lipid oxidation] which results in increased abundance of Malondialdehyde, in Neurons, Cell Line, Transformed (PMID 39826883)
- 7-hydroxyflavone inhibits the reaction [[Hydrogen Peroxide affects lipid oxidation] which results in increased abundance of Malondialdehyde], in RAW 264.7 Cells (PMID 38053484)
- 7-hydroxyflavone inhibits the reaction [[Lipopolysaccharides affects lipid oxidation] which results in increased abundance of Malondialdehyde], in RAW 264.7 Cells (PMID 38053484)
- 7-hydroxyflavone inhibits the reaction [[tert-Butylhydroperoxide affects lipid oxidation] which results in increased abundance of Malondialdehyde], in RAW 264.7 Cells (PMID 38053484)
- 8-oxoberberine inhibits the reaction [[[Lipopolysaccharides co-treated with Galactosamine] results in increased lipid oxidation] which results in increased abundance of Malondialdehyde], in Liver (PMID 35691465)
- AADAC protein affects the reaction [[Acetaminophen results in increased lipid oxidation] which results in increased abundance of Malondialdehyde], in Liver (PMID 39367970)
- AADAC protein affects the reaction [[Carbon Tetrachloride results in increased lipid oxidation] which results in increased abundance of Malondialdehyde], in Liver (PMID 39367970)
- [Acetaminophen results in increased lipid oxidation] which results in increased abundance of Malondialdehyde, in Liver (PMID 27161652, 27866976, 29355602)
- [Acetaminophen results in increased lipid oxidation] which results in increased abundance of Malondialdehyde, in Kidney (PMID 30099449)
- [Acetic Acid results in increased lipid oxidation] which results in increased abundance of Malondialdehyde, in Colon (PMID 26102009, 33002459)
- Acetylcysteine inhibits the reaction [[Acetaminophen results in increased lipid oxidation] which results in increased abundance of Malondialdehyde], in Liver (PMID 37458150)
- Acetylcysteine inhibits the reaction [[cupric chloride results in increased abundance of Copper] promotes the reaction [[[lead acetate results in increased abundance of Lead] which results in increased lipid oxidation] which results in increased abundance of Malondialdehyde]], in Neurons, Cell Line, Transformed (PMID 40010429)
- Acetylcysteine inhibits the reaction [[lead acetate results in increased abundance of Lead] promotes the reaction [[[cupric chloride results in increased abundance of Copper] which results in increased lipid oxidation] which results in increased abundance of Malondialdehyde]], in Neurons, Cell Line, Transformed (PMID 40010429)
- Acetylcysteine inhibits the reaction [[mancozeb results in increased lipid oxidation] which results in increased abundance of Malondialdehyde], in Testis (PMID 30037311)
- [[Acrylamide co-treated with Alcohols] results in increased lipid oxidation] which results in increased abundance of Malondialdehyde, in Testis (PMID 25034941)
- [Acrylamide results in increased lipid oxidation] which results in increased abundance of Malondialdehyde, in Epididymis, Spermatozoa (PMID 20158387)
- [Acrylamide results in increased lipid oxidation] which results in increased abundance of Malondialdehyde, in Epididymis (PMID 20158387)
- ACSL3 protein inhibits the reaction [[7,8-Dihydro-7,8-dihydroxybenzo(a)pyrene 9,10-oxide results in increased lipid oxidation] which results in increased abundance of Malondialdehyde], in Neurons, Cell Line, Transformed (PMID 39826883)
- ACSL4 protein affects the reaction [[1-Methyl-4-phenylpyridinium results in increased lipid oxidation] which results in increased abundance of Malondialdehyde], in Dopaminergic Neurons, Cell Line (PMID 36435477)
- ADORA2B protein affects the reaction [[Palmitic Acid results in increased lipid oxidation] which results in increased abundance of Malondialdehyde], in Chondrocytes, Cell Line, Tumor (PMID 38174997)
- ADORA2B protein inhibits the reaction [MYC protein inhibits the reaction [[Palmitic Acid results in increased lipid oxidation] which results in increased abundance of Malondialdehyde]], in Chondrocytes, Cell Line, Tumor (PMID 38174997)
- ADORA2B protein promotes the reaction [[Palmitic Acid results in increased lipid oxidation] which results in increased abundance of Malondialdehyde], in Chondrocytes, Cell Line, Tumor (PMID 38174997)
- [Aflatoxin B1 results in increased lipid oxidation] which results in increased abundance of Malondialdehyde, in Liver (PMID 20737424)
- [Aflatoxin B1 results in increased lipid oxidation] which results in increased abundance of Malondialdehyde, in Testis (PMID 30126036)
- Agmatine inhibits the reaction [[Valproic Acid results in increased lipid oxidation] which results in increased abundance of Malondialdehyde], in Liver (PMID 30273971)
- [AGT protein modified form results in increased lipid oxidation] which results in increased abundance of Malondialdehyde, in Heart (PMID 29353218)
- [[Air Pollutants results in increased abundance of Particulate Matter] which results in increased lipid oxidation] which results in increased abundance of Malondialdehyde, in Microglia, Cell Line, Transformed (PMID 34037319)
- [[Air Pollutants results in increased abundance of Particulate Matter] which results in increased lipid oxidation] which results in increased abundance of Malondialdehyde, in Neural Stem Cells, Cell Line, Tumor (PMID 35608139)
- [Air Pollutants results in increased lipid oxidation] which results in increased abundance of Malondialdehyde, in Olfactory Bulb (PMID 27865893)
- [Air Pollutants results in increased lipid oxidation] which results in increased abundance of Malondialdehyde, in Hippocampus (PMID 27865893)
- [Air Pollutants results in increased lipid oxidation] which results in increased abundance of Malondialdehyde, in Cerebellum (PMID 27865893)
- [Air Pollutants results in increased lipid oxidation] which results in increased abundance of Malondialdehyde, in Corpus Striatum (PMID 27865893)
- [Alcohols results in increased lipid oxidation] which results in increased abundance of Malondialdehyde, in Testis (PMID 25034941)
- ALKBH5 protein promotes the reaction [[NG-Nitroarginine Methyl Ester results in increased lipid oxidation] which results in increased abundance of Malondialdehyde], in Placenta (PMID 34995009)
- Allopurinol inhibits the reaction [[[Biological Products co-treated with potassium oxonate] results in increased lipid oxidation] which results in increased abundance of Malondialdehyde], in Kidney (PMID 34044073)
- Alloxan promotes the reaction [[Hydrogen Peroxide results in increased lipid oxidation] which results in increased abundance of Malondialdehyde], in Erythrocytes (PMID 29077241)
- [Alloxan results in increased lipid oxidation] which results in increased abundance of Malondialdehyde, in Erythrocytes (PMID 29077241)
- [alpha-phenylseleno citronellal results in decreased lipid oxidation] which results in decreased abundance of Malondialdehyde, in Neocortex (PMID 25218989)
- [alpha-phenylseleno citronellal results in decreased lipid oxidation] which results in decreased abundance of Malondialdehyde, in Liver (PMID 25218989)
- [alpha-phenylseleno citronellal results in increased lipid oxidation] which results in increased abundance of Malondialdehyde, in Hippocampus (PMID 25218989)
- andrographolide inhibits the reaction [[Acetaminophen results in increased lipid oxidation] which results in increased abundance of Malondialdehyde], in Liver (PMID 29355602)
- angoline inhibits the reaction [[monobutyl phthalate results in increased lipid oxidation] which results in increased abundance of Malondialdehyde], in Leydig Cells, Cell Line (PMID 37121744)
- Anthocyanins inhibits the reaction [[Carbon Tetrachloride results in increased lipid oxidation] which results in increased abundance of Malondialdehyde], in Liver (PMID 30056145)
- Antioxidants inhibits the reaction [[Diquat results in increased lipid oxidation] which results in increased abundance of Malondialdehyde], in Liver (PMID 32536062)
- apelin-13 peptide inhibits the reaction [[Cisplatin affects lipid oxidation] which results in increased abundance of Malondialdehyde], in Cochlea (PMID 37395757)
- Apigenin inhibits the reaction [[Diethylhexyl Phthalate results in increased lipid oxidation] which results in increased abundance of Malondialdehyde], in Liver, Hepatocytes, Cell Line (PMID 35500696)
- [[Apigenin results in decreased response to formaldehyde] which results in decreased lipid oxidation] which results in decreased abundance of Malondialdehyde, in Foot (PMID 28422384)
- [[Apigenin results in decreased response to formaldehyde] which results in decreased lipid oxidation] which results in decreased abundance of Malondialdehyde, in Liver (PMID 28422384)
- APLN protein modified form inhibits the reaction [[Uric Acid results in increased lipid oxidation] which results in increased abundance of Malondialdehyde], in 3T3-L1 Cells (PMID 30710622)
- [Arginine results in increased lipid oxidation] which results in increased abundance of Malondialdehyde, in Pancreas (PMID 34423886)
- [aristolochic acid I results in increased lipid oxidation] which results in increased abundance of Malondialdehyde, in Blood (PMID 34677723)
- [Arsenic results in increased lipid oxidation] which results in increased abundance of Malondialdehyde, in Plasma (PMID 36669534)
- [Arsenic results in increased lipid oxidation] which results in increased abundance of Malondialdehyde, in Heart (PMID 36669534)
- [Arsenic results in increased lipid oxidation] which results in increased abundance of Malondialdehyde, in Liver (PMID 39317010)
- [Arsenic results in increased lipid oxidation] which results in increased abundance of Malondialdehyde, in Lung (PMID 38723480)
- [Arsenic Trioxide affects lipid oxidation] which results in increased abundance of Malondialdehyde, in Serum (PMID 34333357)
- [[Arsenic Trioxide results in increased abundance of arsenite] which results in increased lipid oxidation] which results in increased abundance of Malondialdehyde, in Intestine, Large (PMID 36791901)
- [Arsenic Trioxide results in increased lipid oxidation] which results in increased abundance of Malondialdehyde, in Liver (PMID 25815309)
- [Asbestos, Crocidolite results in increased lipid oxidation] which results in increased abundance of Malondialdehyde, in Macrophages, Peritoneal, Cells, Cultured (PMID 26938529)
- [Asbestos, Crocidolite results in increased lipid oxidation] which results in increased abundance of Malondialdehyde, in Peritoneal Cavity (PMID 26678224)
- BACH1 protein affects the reaction [[Doxorubicin results in increased lipid oxidation] which results in increased abundance of Malondialdehyde], in Heart (PMID 38573338)
- bafilomycin A1 inhibits the reaction [Resveratrol inhibits the reaction [[Streptozocin results in increased lipid oxidation] which results in increased abundance of Malondialdehyde]], in Heart (PMID 24889822)
- baicalein inhibits the reaction [[[Biological Products co-treated with potassium oxonate] results in increased lipid oxidation] which results in increased abundance of Malondialdehyde], in Kidney (PMID 34044073)
- baicalin inhibits the reaction [[Arsenic Trioxide affects lipid oxidation] which results in increased abundance of Malondialdehyde], in Serum (PMID 34333357)
- baicalin inhibits the reaction [[[Biological Products co-treated with potassium oxonate] results in increased lipid oxidation] which results in increased abundance of Malondialdehyde], in Kidney (PMID 34044073)
- [Benzo(a)pyrene results in increased lipid oxidation] which results in increased abundance of Malondialdehyde, in Lung (PMID 28032951)
- [Benzo(a)pyrene results in increased lipid oxidation] which results in increased abundance of Malondialdehyde, in Liver (PMID 39111554)
- Berberine inhibits the reaction [[[Lipopolysaccharides co-treated with Galactosamine] results in increased lipid oxidation] which results in increased abundance of Malondialdehyde], in Liver (PMID 35691465)
- Berberine inhibits the reaction [[[Water deficiency co-treated with NG-Nitroarginine Methyl Ester co-treated with Indomethacin co-treated with Iohexol] results in increased lipid oxidation] which results in increased abundance of Malondialdehyde], in Kidney Cortex (PMID 38705399)
- Betaine inhibits the reaction [[Acetaminophen results in increased lipid oxidation] which results in increased abundance of Malondialdehyde], in Liver (PMID 32081044)
- beta-lapachone inhibits the reaction [[Doxorubicin results in increased lipid oxidation] which results in increased abundance of Malondialdehyde], in Liver (PMID 37867446)
- Biflavonoids inhibits the reaction [[Acetaminophen results in increased lipid oxidation] which results in increased abundance of Malondialdehyde], in Liver (PMID 27161652)
- biochanin A inhibits the reaction [[Dextran Sulfate results in increased lipid oxidation] which results in increased abundance of Malondialdehyde], in Colon (PMID 38764152)
- biochanin A inhibits the reaction [[Isoproterenol results in increased lipid oxidation] which results in increased abundance of Malondialdehyde], in Serum (PMID 37016276)
- biochanin A inhibits the reaction [[[sodium arsenite co-treated with Potassium Dichromate] results in increased lipid oxidation] which results in increased abundance of Malondialdehyde], in Liver (PMID 39177155)
- [[Biological Products co-treated with potassium oxonate] results in increased lipid oxidation] which results in increased abundance of Malondialdehyde, in Kidney (PMID 34044073)
- [bis(2-ethylhexyl) 2,3,4,5-tetrabromophthalate results in increased lipid oxidation] which results in increased abundance of Malondialdehyde, in Hippocampus (PMID 34784780)
- [[bisphenol A co-treated with Resveratrol co-treated with Corn Oil] results in increased lipid oxidation] which results in increased abundance of Malondialdehyde, in Liver (PMID 36432690)
- [bisphenol A results in increased lipid oxidation] which results in increased abundance of Malondialdehyde, in Testis (PMID 38882385)
- [bisphenol A results in increased lipid oxidation] which results in increased abundance of Malondialdehyde, in Serum (PMID 33173981)
- [bisphenol A results in increased lipid oxidation] which results in increased abundance of Malondialdehyde, in Liver (PMID 36432690)
- [bisphenol A results in increased lipid oxidation] which results in increased abundance of Malondialdehyde, in Placenta (PMID 38326183)
- [bisphenol S results in increased lipid oxidation] which results in increased abundance of Malondialdehyde, in Liver (PMID 29199064)
- [bisphenol S results in increased lipid oxidation] which results in increased abundance of Malondialdehyde, in Arteries (PMID 39793866)
- [Bleomycin results in increased lipid oxidation] which results in increased abundance of Malondialdehyde, in Lung (PMID 32032644)
- [Bleomycin results in increased lipid oxidation] which results in increased abundance of Malondialdehyde, in Testis (PMID 34818114)
- [[Blood Glucose deficiency co-treated with Oxygen deficiency] results in increased lipid oxidation] which results in increased abundance of Malondialdehyde, in Liver (PMID 28477916)
- [butylbenzyl phthalate results in increased lipid oxidation] which results in increased abundance of Malondialdehyde, in Testis (PMID 39921026)
- [butylbenzyl phthalate results in increased lipid oxidation] which results in increased abundance of Malondialdehyde, in Sertoli Cells, Cells, Cultured (PMID 39921026)
- [Butylhydroxybutylnitrosamine results in increased lipid oxidation] which results in increased abundance of Malondialdehyde, in Mitochondria, Liver (PMID 22095756)
- [[Butyric Acid affects response to dietary excess] which results in decreased lipid oxidation] which results in decreased abundance of Malondialdehyde, in Cerebral Cortex (PMID 34890760)
- [[Cadmium Chloride co-treated with Potassium Dichromate] results in increased lipid oxidation] which results in increased chemical synthesis of Malondialdehyde, in Serum (PMID 25409916)
- [[Cadmium Chloride co-treated with Potassium Dichromate] results in increased lipid oxidation] which results in increased chemical synthesis of Malondialdehyde, in Liver (PMID 25409916)
- [[Cadmium Chloride results in increased abundance of Cadmium] which results in increased lipid oxidation] which results in increased abundance of Malondialdehyde, in Serum (PMID 31876186)
- [Cadmium Chloride results in increased lipid oxidation] which results in increased chemical synthesis of Malondialdehyde, in Serum (PMID 25409916)
- [Cadmium Chloride results in increased lipid oxidation] which results in increased chemical synthesis of Malondialdehyde, in Liver (PMID 25409916)
- [[Cadmium co-treated with Arsenic co-treated with Mercury co-treated with Diclofenac co-treated with flumequine] affects lipid oxidation] which results in decreased abundance of Malondialdehyde, in Liver (PMID 38945390)
- Cadmium inhibits the reaction [[imidacloprid results in increased lipid oxidation] which results in increased abundance of Malondialdehyde], in Liver (PMID 39842396)
- [Cadmium results in increased lipid oxidation] which results in increased abundance of Malondialdehyde, in Liver (PMID 39842396)
- [Cadmium results in increased lipid oxidation] which results in increased abundance of Malondialdehyde, in Hippocampus (PMID 36336035)
- [Cadmium results in increased lipid oxidation] which results in increased secretion of Malondialdehyde, in Testis, Cell Line, Transformed (PMID 30717178)
- [[Caffeine results in decreased response to UV] which results in decreased lipid oxidation] which results in decreased abundance of Malondialdehyde, in Skin (PMID 30555576)
- [Calcium Hydroxide results in increased lipid oxidation] which results in increased abundance of Malondialdehyde, in Liver (PMID 30615914)
- [Calcium Hydroxide results in increased lipid oxidation] which results in increased abundance of Malondialdehyde, in Brain (PMID 30615914)
- [Calcium Hydroxide results in increased lipid oxidation] which results in increased abundance of Malondialdehyde, in Bone Marrow (PMID 30615914)
- capmatinib inhibits the reaction [[Diethylnitrosamine results in increased lipid oxidation] which results in increased abundance of Malondialdehyde], in Liver (PMID 27553677)
- [Carbon Tetrachloride results in increased lipid oxidation] which results in increased abundance of Malondialdehyde, in Liver (PMID 21725986, 25445725, 25471833)
- Catechin inhibits the reaction [[Methotrexate results in increased lipid oxidation] which results in increased abundance of Malondialdehyde], in Liver (PMID 34802285)
- cavidine inhibits the reaction [[Acetic Acid results in increased lipid oxidation] which results in increased abundance of Malondialdehyde], in Colon (PMID 26102009)
- CD36 protein promotes the reaction [2,3,5-trichloro-6-phenyl-(1,4)benzoquinone promotes the reaction [[malondialdehyde-low density lipoprotein, human results in increased lipid oxidation] which results in increased abundance of Malondialdehyde]], in RAW 264.7 Cells (PMID 32434321)
- CD36 protein promotes the reaction [[malondialdehyde-low density lipoprotein, human results in increased lipid oxidation] which results in increased abundance of Malondialdehyde], in RAW 264.7 Cells (PMID 32434321)
- celastrol inhibits the reaction [[Plant Preparations results in increased lipid oxidation] which results in increased abundance of Malondialdehyde], in Liver (PMID 29643811)
- [Ceruletide results in increased lipid oxidation] which results in increased abundance of Malondialdehyde, in Pancreas (PMID 34423886)
- [chelex results in decreased abundance of Metals] inhibits the reaction [[Particulate Matter results in increased lipid oxidation] which results in increased abundance of Malondialdehyde], in Lung (PMID 26735168)
- Chlormethiazole inhibits the reaction [[triptolide results in increased lipid oxidation] which results in increased abundance of Malondialdehyde], in Liver (PMID 34758665)
- [[Choline deficiency co-treated with Ethionine] results in increased lipid oxidation] which results in increased abundance of Malondialdehyde, in Pancreas (PMID 22575522)
- [[Choline deficiency co-treated with Ethionine] results in increased lipid oxidation] which results in increased abundance of Malondialdehyde, in Plasma (PMID 22575522)
- chrysoeriol inhibits the reaction [[Hydrogen Peroxide results in increased lipid oxidation] which results in increased abundance of Malondialdehyde], in Osteoblasts, Cell Line (PMID 20981859)
- [Cisplatin affects lipid oxidation] which results in increased abundance of Malondialdehyde, in Cochlea (PMID 37395757)
- [Cisplatin results in increased lipid oxidation] which results in increased abundance of Malondialdehyde, in Kidney (PMID 38014886, 38795875)
